# Cervical dystonia
KEGG disease H01608
Also called: Spasmodic torticollis
Category: Nervous system disease

Cervical dystonia (CD), formerly referred to as spasmodic torticollis, is a condition characterized by simultaneous and sustained contractions of both agonist and antagonist muscles of the neck, which frequently result in abnormal movements or postures. CD is considered a form of primary adult-onset focal dystonia. The majority of patients complain of pain, which is not a common feature of other focal dystonias. Head rotation is common, but head tilt, neck extension, and flexion may also occur, often in combination. The pathogenesis of primary CD is unclear. Patients with secondary CD may have an abnormal birth or developmental history, exposure to drugs known to cause dystonia (tardive dystonia), or neurological illness. Intramuscular injections of botulinum toxin (BoNT), have been shown to be efficacious and well tolerated when used to treat CD, and are therefore recommended as first-line therapy by current treatment guidelines.

Drugs:
  Botulinum toxin type A
  RimabotulinumtoxinB
  OnabotulinumtoxinA
  Incobotulinumtoxin A

Classification:
  Human diseases in ICD-11 classification > 08 Diseases of the nervous system > Movement disorders > 8A02  Dystonic disorders

Cross-references:
  ICD-11: 8A02.0Y
  MeSH: D014103

References:
  Han Y et al. A mixed treatment comparison to compare the efficacy and safety of botulinum toxin treatments for cervical dystonia. J Neurol 263:772-80 (2016) doi:10.1007/s00415-016-8050-2
  De Pauw J et al. The effectiveness of physiotherapy for cervical dystonia: a systematic literature review. J Neurol 261:1857-65 (2014) doi:10.1007/s00415-013-7220-8
  Crowner BE. Cervical dystonia: disease profile and clinical management. Phys Ther 87:1511-26 (2007) doi:10.2522/ptj.20060272
